Reactions with no subsystem in Streptomyces clavuligerus (part 5 of 6)
Subsystem of Streptomyces_clavuligerus_model_Sclav_iLT1021_xml (BioModels MODEL2408210002), a genome-scale metabolic model of Streptomyces clavuligerus. It holds 1009 reactions and 940 genes.

- ATP C10H12N5O13P3 + D-Glucose → H+ + ADP C10H12N5O10P2 + D-Glucose 6-phosphate in the cytoplasm. Rxn0077, encoded by SCLAV0289 or SCLAV1340 or SCLAV5022.
- ATP C10H12N5O13P3 + D-Glucose → H+ + ADP C10H12N5O10P2 + Beta D glucose 6 phosphate C6H11O9P in the cytoplasm. Rxn0078, encoded by SCLAV0289 or SCLAV1340 or SCLAV5022.
- Diphosphate + D-Glucose → H+ + Phosphate + D-Glucose 6-phosphate in the cytoplasm. Rxn0079, encoded by SCLAV3958.
- Diphosphate + D-Glucose → H+ + Beta D glucose 6 phosphate C6H11O9P + Phosphate in the cytoplasm. Rxn0080, encoded by SCLAV3958.
- NAD+ + D-Glucose → H+ + NADH + D Glucono 1 5 lactone C6H10O6 in the cytoplasm. Rxn0854, encoded by SCLAV0586 or SCLAV0587 or SCLAV1028 or SCLAV1225 or SCLAV5413 or SCLAVp1138 or SCLAV1079 or SCLAV3760 or SCLAVp1330 or SCLAV0552 or SCLAV1047 or SCLAV1280 or SCLAV1404 or SCLAV1437 or SCLAV1865 or SCLAV1875 or SCLAV2295 or SCLAV5309 or SCLAV5458 or SCLAV5600 or SCLAVp0681 or SCLAVp1002 or SCLAVp1083 or SCLAVp1236 or SCLAVp1484 or SCLAVp1580 or SCLAVp0511 or SCLAV0454 or SCLAV1626 or SCLAV5117 or SCLAVp0514.
- D-Glucose + NADP+ → H+ + NADPH + D Glucono 1 5 lactone C6H10O6 in the cytoplasm. Rxn0855, encoded by SCLAV0586 or SCLAV0587 or SCLAV1028 or SCLAV1225 or SCLAV5413 or SCLAVp1138 or SCLAV1079 or SCLAV3760 or SCLAVp1330 or SCLAV0552 or SCLAV1047 or SCLAV1280 or SCLAV1404 or SCLAV1437 or SCLAV1865 or SCLAV1875 or SCLAV2295 or SCLAV5309 or SCLAV5458 or SCLAV5600 or SCLAVp0681 or SCLAVp1002 or SCLAVp1083 or SCLAVp1236 or SCLAVp1484 or SCLAVp1580 or SCLAVp0511 or SCLAV0454 or SCLAV1626 or SCLAV5117 or SCLAVp0514.
- H2O + Cellobiose → 2 D-Glucose in the cytoplasm. Rxn0020, encoded by SCLAV4874.
- Hydroxymethylglutaryl CoA C27H39N7O20P3S → Acetyl-CoA + Acetoacetate in the cytoplasm. Rxn0042, encoded by SCLAV1945.
- ATP C10H12N5O13P3 + CoA + Acetoacetate → Diphosphate + AMP C10H12N5O7P + Acetoacetyl-CoA in the cytoplasm. Rxn0043, encoded by SCLAV0626.
- H2O + 4 Fumarylacetoacetate C8H6O6 → H+ + Acetoacetate + Fumarate in the cytoplasm. Rxn0069, encoded by SCLAV3578 or SCLAVp0355.
- ATP C10H12N5O13P3 + H+ + Sulfate → Diphosphate + Adenosine 5'-phosphosulfate in the cytoplasm. Rxn0072, encoded by SCLAV4894 or SCLAV4895.
- ATP C10H12N5O13P3 + Adenosine 5'-phosphosulfate → H+ + ADP C10H12N5O10P2 + 3'-Phosphoadenylyl sulfate in the cytoplasm. Rxn0073, encoded by SCLAV4896.
- NAD+ + 3hbut_R → H+ + NADH + Acetoacetate in the cytoplasm. Rxn0119, encoded by SCLAV5531.
- ATP C10H12N5O13P3 + Deoxyribose C5H10O4 → H+ + ADP C10H12N5O10P2 + 2-Deoxy-D-ribose 5-phosphate in the cytoplasm. Rxn0129, encoded by SCLAV1237 or SCLAV1173.
- 2-Deoxy-D-ribose 5-phosphate → Acetaldehyde + Glyceraldehyde 3-phosphate in the cytoplasm. Rxn0130, encoded by SCLAV3819.
- D 4 Hydroxy 2 oxoglutarate → Pyruvate + Glyoxylate in the cytoplasm. Rxn0137, encoded by SCLAV1532.
- 2 Hydrogen peroxide → 2 H2O + O2 in the cytoplasm. Rxn0139, encoded by SCLAV3943 or SCLAV4071.
- H2O + Diphosphate → H+ + 2 Phosphate in the cytoplasm. Rxn0145, encoded by SCLAV0215 or SCLAV2418 or SCLAV2539.
- ATP C10H12N5O13P3 + Phosphate ⇌ ADP C10H12N5O10P2 + Diphosphate in the cytoplasm. Rxn0147, encoded by SCLAV3173.
- H2O + O-Succinyl-L-homoserine → H+ + Succinate + Ammonium + 2-Oxobutanoate in the cytoplasm. Rxn0197, encoded by SCLAV3851.
- ATP C10H12N5O13P3 → Diphosphate + CAMP C10H11N5O6P in the cytoplasm. Rxn0258, encoded by SCLAV3837 or SCLAV2951.
- GTP C10H12N5O14P3 → Diphosphate + 3',5'-Cyclic GMP in the cytoplasm. Rxn0259, encoded by SCLAV3837 or SCLAV2951.
- ATP C10H12N5O13P3 + GDP C10H12N5O11P2 → H+ + AMP C10H12N5O7P + Guanosine 3',5'-bis(diphosphate) in the cytoplasm. Rxn0281, encoded by SCLAV0744 or SCLAVp0184 or SCLAV4674.
- H2O + Guanosine 3',5'-bis(diphosphate) → Diphosphate + GDP C10H12N5O11P2 in the cytoplasm. Rxn0282, encoded by SCLAV0744 or SCLAVp0184 or SCLAV4674.
- ATP C10H12N5O13P3 + GDP C10H12N5O11P2 ⇌ ADP C10H12N5O10P2 + GTP C10H12N5O14P3 in the cytoplasm. Rxn0289, encoded by SCLAV1778 or SCLAV1882 or SCLAV3080.
- H+ + Alpha-D-Ribose 1-phosphate + Nicotinamide → Phosphate + N Ribosylnicotinamide C11H15N2O5 in the cytoplasm. Rxn0326, encoded by SCLAV3825.
- ATP C10H12N5O13P3 + NAD+ → H+ + ADP C10H12N5O10P2 + NADP+ in the cytoplasm. Rxn0328, encoded by SCLAV0993.
- 3 H2O + GTP C10H12N5O14P3 → 2 H+ + Diphosphate + 2 5 Diamino 6 hydroxy 4 5 phosphoribosylamino pyrimidine C9H14N5O8P + Formate in the cytoplasm. Rxn0329, encoded by SCLAV0678.
- H+ + H2O + 2 5 Diamino 6 hydroxy 4 5 phosphoribosylamino pyrimidine C9H14N5O8P → Ammonium + 5-Amino-6-(5'-phosphoribosylamino)uracil in the cytoplasm. Rxn0330, encoded by SCLAV0681.
- H+ + NADPH + 5-Amino-6-(5'-phosphoribosylamino)uracil → NADP+ + 5-Amino-6-(5'-phosphoribitylamino)uracil in the cytoplasm. Rxn0331, encoded by SCLAV0681.
- H2O + 5-Amino-6-(5'-phosphoribitylamino)uracil → Phosphate + 4-(1-D-Ribitylamino)-5-aminouracil in the cytoplasm. Rxn0941, no gene assigned.
- H2O + CoA → 2 H+ + Adenosine 3',5'-bisphosphate + ACP in the cytoplasm. Rxn0341, encoded by SCLAV3674.
- H2O + GTP C10H12N5O14P3 → H+ + Formate + 2-Amino-4-hydroxy-6-(erythro-1,2,3-trihydroxypropyl)dihydropteridine triphosphate in the cytoplasm. Rxn0342, encoded by SCLAV2412.
- 3 H2O + 2-Amino-4-hydroxy-6-(erythro-1,2,3-trihydroxypropyl)dihydropteridine triphosphate → 2 H+ + 3 Phosphate + Dihydroneopterin in the cytoplasm. Rxn0343, encoded by SCLAV1277.
- Dihydroneopterin → 2 Amino 4 hydroxy 6 hydroxymethyl 7 8 dihydropteridine C7H9N5O2 + Glycolaldehyde in the cytoplasm. Rxn0344, encoded by SCLAV2407 or SCLAV3999.
- ATP C10H12N5O13P3 + 2 Amino 4 hydroxy 6 hydroxymethyl 7 8 dihydropteridine C7H9N5O2 → H+ + AMP C10H12N5O7P + 2 Amino 4 hydroxy 6 hydroxymethyl 7 8 dihydropteridine diphosphate C7H8N5O8P2 in the cytoplasm. Rxn0345, encoded by SCLAV2410.
- NAD+ + H2O + Glycolaldehyde → 2 H+ + NADH + Glycolate C2H3O3 in the cytoplasm. Rxn0932, no gene assigned.
- O2 + Glycolate C2H3O3 → Glyoxylate + Hydrogen peroxide in the cytoplasm. Rxn0138, encoded by SCLAV2040.
- H2O + 2-Amino-4-hydroxy-6-(erythro-1,2,3-trihydroxypropyl)dihydropteridine triphosphate → H+ + Diphosphate + Dihydroneopterin monophosphate in the cytoplasm. Rxn0481, no gene assigned.
- H2O + Dihydroneopterin monophosphate → Phosphate + Dihydroneopterin in the cytoplasm. Rxn0789, no gene assigned.
- ATP C10H12N5O13P3 + H2O → H+ + ADP C10H12N5O10P2 + Phosphate in the cytoplasm. Rxn0351, no gene assigned.
- H+ + NADH + O2 + 3-hydroxycinnamic acid → NAD+ + H2O + 2,3-dihydroxicinnamic acid in the cytoplasm. Rxn0352, encoded by SCLAV4912.
- H+ + NADH + O2 + 3-(3-hydroxy-phenyl)propionate → NAD+ + H2O + 3-(2,3-Dihydroxyphenyl)propanoate in the cytoplasm. Rxn0353, encoded by SCLAV4912.
- H+ + NADPH + 3-oxo-cis-dodec-5-enoyl-[acyl-carrier protein] → NADP+ + (R)-3-hydroxy-cis-dodec-5-enoyl-[acyl-carrier protein] in the cytoplasm. Rxn0356, encoded by SCLAV0586 or SCLAV0587 or SCLAV1028 or SCLAV1225 or SCLAV5413 or SCLAVp1138 or SCLAV0552 or SCLAV1047 or SCLAV1280 or SCLAV1404 or SCLAV1437 or SCLAV1865 or SCLAV1875 or SCLAV2295 or SCLAV5309 or SCLAV5458 or SCLAV5600 or SCLAVp0681 or SCLAVp1002 or SCLAVp1083 or SCLAVp1236 or SCLAVp1484 or SCLAVp1580 or SCLAVp0511 or SCLAV0454 or SCLAV1626 or SCLAV5117 or SCLAVp0514.
- H+ + NADPH + 3-oxo-cis-myristol-7-eoyl-[acyl-carrier protein] → NADP+ + (R)-3-hydroxy-cis-myristol-7-eoyl-[acyl-carrier protein] in the cytoplasm. Rxn0358, encoded by SCLAV0586 or SCLAV0587 or SCLAV1028 or SCLAV1225 or SCLAV5413 or SCLAVp1138 or SCLAV0552 or SCLAV1047 or SCLAV1280 or SCLAV1404 or SCLAV1437 or SCLAV1865 or SCLAV1875 or SCLAV2295 or SCLAV5309 or SCLAV5458 or SCLAV5600 or SCLAVp0681 or SCLAVp1002 or SCLAVp1083 or SCLAVp1236 or SCLAVp1484 or SCLAVp1580 or SCLAVp0511 or SCLAV0454 or SCLAV1626 or SCLAV5117 or SCLAVp0514.
- H+ + NADPH + 3-oxo-cis-palm-9-eoyl-[acyl-carrier protein] → NADP+ + (R)-3-hydroxy-cis-palm-9-eoyl-[acyl-carrier protein] in the cytoplasm. Rxn0360, encoded by SCLAV0586 or SCLAV0587 or SCLAV1028 or SCLAV1225 or SCLAV5413 or SCLAVp1138 or SCLAV0552 or SCLAV1047 or SCLAV1280 or SCLAV1404 or SCLAV1437 or SCLAV1865 or SCLAV1875 or SCLAV2295 or SCLAV5309 or SCLAV5458 or SCLAV5600 or SCLAVp0681 or SCLAVp1002 or SCLAVp1083 or SCLAVp1236 or SCLAVp1484 or SCLAVp1580 or SCLAVp0511 or SCLAV0454 or SCLAV1626 or SCLAV5117 or SCLAVp0514.
- 1,4-alpha-D-glucan → Maltohexaose in the cytoplasm. Rxn0375, encoded by SCLAV1446.
- Maltose C12H22O11 + Maltohexaose → D-Glucose + Maltoheptaose in the cytoplasm. Rxn0438, encoded by SCLAV1820.
- H2O + Maltoheptaose → D-Glucose + Maltohexaose in the cytoplasm. Rxn0629, encoded by SCLAV1444.
- H2O + Maltohexaose → D-Glucose + Maltopentaose in the cytoplasm. Rxn0628, encoded by SCLAV1444.
- Maltose C12H22O11 + Maltopentaose → D-Glucose + Maltohexaose in the cytoplasm. Rxn0437, encoded by SCLAV1820.
- H2O + Maltopentaose → D-Glucose + Maltotetraose in the cytoplasm. Rxn0627, encoded by SCLAV1444.
- Maltose C12H22O11 + Maltotetraose → D-Glucose + Maltopentaose in the cytoplasm. Rxn0436, encoded by SCLAV1820.
- H2O + Maltotetraose → D-Glucose + Maltotriose C18H32O16 in the cytoplasm. Rxn0626, encoded by SCLAV1444.
- Maltose C12H22O11 + Maltotriose C18H32O16 → D-Glucose + Maltotetraose in the cytoplasm. Rxn0435, encoded by SCLAV1820.
- H2O + Maltotriose C18H32O16 → Maltose C12H22O11 + D-Glucose in the cytoplasm. Rxn0625, encoded by SCLAV1444 or SCLAVp1558.
- H2O + Maltose C12H22O11 → 2 D-Glucose in the cytoplasm. Rxn0017, encoded by SCLAV1450 or SCLAVp1558.
- H2O + Arbutin 6-phosphate → D-Glucose 6-phosphate + Hydroquinone in the cytoplasm. Rxn0376, encoded by SCLAV0249 or SCLAV1830.
- NAD+ + H2O + 4-Aminobutanal → 2 H+ + NADH + 4-Aminobutanoate in the cytoplasm. Rxn0377, encoded by SCLAV4212 or SCLAV5677.
- CoA + Apoprotein → H+ + Adenosine 3',5'-bisphosphate + ACP in the cytoplasm. Rxn0392, encoded by SCLAV3674.
- ATP C10H12N5O13P3 + AMP C10H12N5O7P ⇌ 2 ADP C10H12N5O10P2 in the cytoplasm. Rxn0393, encoded by SCLAV3658.
- GTP C10H12N5O14P3 + AMP C10H12N5O7P ⇌ ADP C10H12N5O10P2 + GDP C10H12N5O11P2 in the cytoplasm. Rxn0394, encoded by SCLAV3658.
- H2O + N-Acetyl-D-glucosamine 6-phosphate → Acetate + D-Glucosamine 6-phosphate in the cytoplasm. Rxn0401, encoded by SCLAV3258.
- H2O + N-Acetyl-D-glucosamine(anhydrous)N-Acetylmuramyl-tetrapeptide → L-alanine-D-glutamate-meso-2,6-diaminoheptanedioate-D-alanine + N-Acetyl-D-glucosamine(anhydrous)N-Acetylmuramic acid in the cytoplasm. Rxn0404, encoded by SCLAVp0771.
- H2O + L-alanine-D-glutamate-meso-2,6-diaminoheptanedioate-D-alanine → D-Alanine + L-alanine-D-glutamate-meso-2,6-diaminoheptanedioate in the cytoplasm. Rxn0374, encoded by SCLAV5077.
- H2O + N-Acetyl-D-glucosamine(anhydrous)N-Acetylmuramic acid → N-Acetyl-D-glucosamine + 1,6-anhydrous-N-Acetylmuramate in the cytoplasm. Rxn0407, encoded by SCLAV2058 or SCLAV3774 or SCLAV4097 or SCLAV1917.
- H2O + N-Acetyl-D-glucosamine(anhydrous)N-Acetylmuramyl-tetrapeptide → D-Alanine + N-Acetyl-D-glucosamine(anhydrous)N-Acetylmuramyl-tripeptide in the cytoplasm. Rxn0405, encoded by SCLAV5077.
- H2O + N-Acetyl-D-glucosamine(anhydrous)N-Acetylmuramyl-tripeptide → L-alanine-D-glutamate-meso-2,6-diaminoheptanedioate + N-Acetyl-D-glucosamine(anhydrous)N-Acetylmuramic acid in the cytoplasm. Rxn0402, encoded by SCLAVp0771.
- H2O + N-Acetyl-D-glucosamine(anhydrous)N-Acetylmuramyl-tripeptide → 1,6-anhydrous-N-Acetylmuramyl-tripeptide + N-Acetyl-D-glucosamine in the cytoplasm. Rxn0403, encoded by SCLAV2058 or SCLAV3774 or SCLAV4097 or SCLAV1917.
- H2O + 1,6-anhydrous-N-Acetylmuramyl-tripeptide → L-alanine-D-glutamate-meso-2,6-diaminoheptanedioate + 1,6-anhydrous-N-Acetylmuramate in the cytoplasm. Rxn0432, encoded by SCLAVp0771.
- H2O + N-Acetyl-D-glucosamine(anhydrous)N-Acetylmuramyl-tetrapeptide → N-Acetyl-D-glucosamine + 1,6-anhydrous-N-Acetylmuramyl-tetrapeptide in the cytoplasm. Rxn0406, encoded by SCLAV2058 or SCLAV3774 or SCLAV4097 or SCLAV1917.
- H2O + 1,6-anhydrous-N-Acetylmuramyl-tetrapeptide → L-alanine-D-glutamate-meso-2,6-diaminoheptanedioate-D-alanine + 1,6-anhydrous-N-Acetylmuramate in the cytoplasm. Rxn0433, encoded by SCLAVp0771.
- H2O + 1,6-anhydrous-N-Acetylmuramyl-tetrapeptide → D-Alanine + 1,6-anhydrous-N-Acetylmuramyl-tripeptide in the cytoplasm. Rxn0434, encoded by SCLAV5077.
- H2O + Agmatine → Urea CH4N2O + Putrescine in the cytoplasm. Rxn0408, encoded by SCLAV0183 or SCLAV1935.
- Putrescine + S-Adenosylmethioninamine → H+ + Spermidine + 5-Methylthioadenosine in the cytoplasm. Rxn0718, encoded by SCLAV2652.
- NAD+ + CoA + 2 Oxoadipate C6H6O5 → NADH + CO2 + Glutaryl-CoA mitochondria in the cytoplasm. Rxn0422, encoded by SCLAV4132 and SCLAV1398 and SCLAV3827 and SCLAV1399 and SCLAVp1444.
- H+ + FAD + Glutaryl-CoA mitochondria → CO2 + Crotonoyl-CoA + FADH2 in the cytoplasm. Rxn0885, encoded by SCLAV0960.
- FAD + Butanoyl-CoA ⇌ Crotonoyl-CoA + FADH2 in the cytoplasm. Rxn0383, encoded by SCLAV0917 or SCLAV1938.
- H2O + NADP+ + Propanal → 2 H+ + NADPH + Propionate (n-C3:0) in the cytoplasm. Rxn0428, encoded by SCLAV4212 or SCLAV5677 or SCLAV4588 or SCLAV1554 or SCLAV1555 or SCLAV3274 or SCLAV3483 or SCLAV3817 or SCLAV3818.
- ATP C10H12N5O13P3 + Propionate (n-C3:0) → ADP C10H12N5O10P2 + Propanoyl phosphate in the cytoplasm. Rxn0112, encoded by SCLAV4330.
- ATP C10H12N5O13P3 + CoA + Propionate (n-C3:0) → Diphosphate + Propanoyl-CoA + AMP C10H12N5O7P in the cytoplasm. Rxn0114, encoded by SCLAV2556 or SCLAV4986.
- H+ + NADPH + Methylglyoxal → NADP+ + Acetol cytosol in the cytoplasm. Rxn0431, encoded by SCLAV5103.
- H2O + L-Prolinylglycine → Glycine + L-Proline in the cytoplasm. Rxn0443, encoded by SCLAV1397 or SCLAV1207 or SCLAV1809 or SCLAV1814.
- NAD+ + H2O + Betaine aldehyde → 2 H+ + NADH + Glycine betaine in the cytoplasm. Rxn0453, encoded by SCLAV4570 or SCLAV4798 or SCLAV5680.
- H2O + NADP+ + Betaine aldehyde → 2 H+ + NADPH + Glycine betaine in the cytoplasm. Rxn0454, encoded by SCLAV4570 or SCLAV4798 or SCLAV5680.
- ATP C10H12N5O13P3 + CoA + D-Carnitine → ADP C10H12N5O10P2 + Phosphate + D-carnitinyl-CoA in the cytoplasm. Rxn0467, encoded by SCLAV0164 or SCLAV1053 or SCLAV1217 or SCLAV3409 or SCLAV3450 or SCLAV3838 or SCLAV4002 or SCLAV4367 or SCLAV4816 or SCLAVp0935 or SCLAVp0937 or SCLAV5221 or SCLAV4844.
- H+ + H2O + Cytosine → Ammonium + Uracil in the cytoplasm. Rxn0468, encoded by SCLAV3616 or SCLAV3615 or SCLAV5539.
- ATP C10H12N5O13P3 + CoA + Crotonobetaine → ADP C10H12N5O10P2 + Phosphate + Crotonobetainyl-CoA in the cytoplasm. Rxn0469, encoded by SCLAV0168 or SCLAV1345 or SCLAV1733 or SCLAV0449 or SCLAV0482 or SCLAV1648 or SCLAV2281 or SCLAV2342 or SCLAV4749 or SCLAV4750 or SCLAV5114 or SCLAV5271 or SCLAV5462 or SCLAVp0295 or SCLAVp1183 or SCLAVp1274 or SCLAVp1303 or SCLAVp1327 or SCLAVp1335 or SCLAVp1340 or SCLAVp1341.
- 4 H+ + O2 + 4 Cu+ → 2 H2O + 4 Copper in the cytoplasm. Rxn0471, encoded by SCLAV0906 or SCLAVp1404 or SCLAV1479.
- ATP C10H12N5O13P3 + 2-Dehydro-3-deoxy-D-gluconate → H+ + ADP C10H12N5O10P2 + 2-Dehydro-3-deoxy-D-gluconate 6-phosphate in the cytoplasm. Rxn0475, encoded by SCLAV3904.
- 2-Dehydro-3-deoxy-D-gluconate 6-phosphate → Pyruvate + Glyceraldehyde 3-phosphate in the cytoplasm. Rxn0131, encoded by SCLAV1532.
- ATP C10H12N5O13P3 + 1-deoxy-D-xylulose → H+ + ADP C10H12N5O10P2 + 1-deoxy-D-xylulose 5-phosphate in the cytoplasm. Rxn0484, encoded by SCLAV1667 or SCLAV1806.
- H+ + NADH + Trans-Dec-2-enoyl-[acyl-carrier protein] → NAD+ + Decanoyl-ACP (n-C10:0ACP) in the cytoplasm. Rxn0485, encoded by SCLAV1027.
- H+ + NADPH + Trans-Dec-2-enoyl-[acyl-carrier protein] → NADP+ + Decanoyl-ACP (n-C10:0ACP) in the cytoplasm. Rxn0486, encoded by SCLAV1027.
- H+ + NADH + Trans-Dodec-2-enoyl-[acyl-carrier protein] → NAD+ + Dodecanoyl-ACP (n-C12:0ACP) in the cytoplasm. Rxn0487, encoded by SCLAV1027.
- H+ + NADPH + Trans-Dodec-2-enoyl-[acyl-carrier protein] → NADP+ + Dodecanoyl-ACP (n-C12:0ACP) in the cytoplasm. Rxn0488, encoded by SCLAV1027.
- H+ + NADH + Trans-3-cis-5-dodecenoyl-[acyl-carrier protein] → NAD+ + Cis-dodec-5-enoyl-[acyl-carrier protein] (n-C12:1) in the cytoplasm. Rxn0489, encoded by SCLAV1027.
- H+ + NADPH + Trans-3-cis-5-dodecenoyl-[acyl-carrier protein] → NADP+ + Cis-dodec-5-enoyl-[acyl-carrier protein] (n-C12:1) in the cytoplasm. Rxn0490, encoded by SCLAV1027.
- H+ + NADH + Trans-Tetradec-2-enoyl-[acyl-carrier protein] → NAD+ + Myristoyl-ACP (n-C14:0ACP) in the cytoplasm. Rxn0491, encoded by SCLAV1027.
- H+ + NADPH + Trans-Tetradec-2-enoyl-[acyl-carrier protein] → NADP+ + Myristoyl-ACP (n-C14:0ACP) in the cytoplasm. Rxn0492, encoded by SCLAV1027.
- H+ + NADH + Trans-3-cis-7-myristoleoyl-[acyl-carrier protein] → NAD+ + Cis-tetradec-7-enoyl-[acyl-carrier protein] (n-C14:1) in the cytoplasm. Rxn0493, encoded by SCLAV1027.
- H+ + NADPH + Trans-3-cis-7-myristoleoyl-[acyl-carrier protein] → NADP+ + Cis-tetradec-7-enoyl-[acyl-carrier protein] (n-C14:1) in the cytoplasm. Rxn0494, encoded by SCLAV1027.
- H+ + NADH + Trans-Hexadec-2-enoyl-[acyl-carrier protein] → NAD+ + Palmitoyl-ACP (n-C16:0ACP) in the cytoplasm. Rxn0495, encoded by SCLAV1027.
- H+ + NADPH + Trans-Hexadec-2-enoyl-[acyl-carrier protein] → NADP+ + Palmitoyl-ACP (n-C16:0ACP) in the cytoplasm. Rxn0496, encoded by SCLAV1027.
- H+ + NADH + Trans-3-cis-9-palmitoleoyl-[acyl-carrier protein] → NAD+ + Cis-hexadec-9-enoyl-[acyl-carrier protein] (n-C16:1) in the cytoplasm. Rxn0497, encoded by SCLAV1027.
- H+ + NADPH + Trans-3-cis-9-palmitoleoyl-[acyl-carrier protein] → NADP+ + Cis-hexadec-9-enoyl-[acyl-carrier protein] (n-C16:1) in the cytoplasm. Rxn0498, encoded by SCLAV1027.
- H+ + NADH + Trans-octadec-2-enoyl-[acyl-carrier protein] → NAD+ + Octadecanoyl-ACP (n-C18:0ACP) in the cytoplasm. Rxn0499, encoded by SCLAV1027.
- H+ + NADPH + Trans-octadec-2-enoyl-[acyl-carrier protein] → NADP+ + Octadecanoyl-ACP (n-C18:0ACP) in the cytoplasm. Rxn0500, encoded by SCLAV1027.
- H+ + NADH + Trans-3-cis-11-vacceoyl-[acyl-carrier protein] → NAD+ + Cis-octadec-11-enoyl-[acyl-carrier protein] (n-C18:1) in the cytoplasm. Rxn0501, encoded by SCLAV1027.
- H+ + NADPH + Trans-3-cis-11-vacceoyl-[acyl-carrier protein] → NADP+ + Cis-octadec-11-enoyl-[acyl-carrier protein] (n-C18:1) in the cytoplasm. Rxn0502, encoded by SCLAV1027.
- H+ + NADH + But-2-enoyl-[acyl-carrier protein] → NAD+ + Butyryl-ACP (n-C4:0ACP) in the cytoplasm. Rxn0503, encoded by SCLAV1027.
- H+ + NADPH + But-2-enoyl-[acyl-carrier protein] → NADP+ + Butyryl-ACP (n-C4:0ACP) in the cytoplasm. Rxn0504, encoded by SCLAV1027.
- H+ + NADH + Trans-Hex-2-enoyl-[acyl-carrier protein] → NAD+ + Hexanoyl-ACP (n-C6:0ACP) in the cytoplasm. Rxn0505, encoded by SCLAV1027.
- H+ + NADPH + Trans-Hex-2-enoyl-[acyl-carrier protein] → NADP+ + Hexanoyl-ACP (n-C6:0ACP) in the cytoplasm. Rxn0506, encoded by SCLAV1027.
- H+ + NADH + Trans-Oct-2-enoyl-[acyl-carrier protein] → NAD+ + Octanoyl-ACP (n-C8:0ACP) in the cytoplasm. Rxn0507, encoded by SCLAV1027.
- H+ + NADPH + Trans-Oct-2-enoyl-[acyl-carrier protein] → NADP+ + Octanoyl-ACP (n-C8:0ACP) in the cytoplasm. Rxn0508, encoded by SCLAV1027.
- (S)-3-Hydroxyhexanoyl-CoA ⇌ H2O + Trans-Hex-2-enoyl-CoA in the cytoplasm. Rxn0509, encoded by SCLAV0164 or SCLAV1053 or SCLAV1217 or SCLAV3409 or SCLAV3450 or SCLAV3838 or SCLAV4002 or SCLAV4367 or SCLAV4816 or SCLAVp0935 or SCLAVp0937 or SCLAV5221 or SCLAV4844.
- FAD + Hexanoyl-CoA (n-C6:0CoA) ⇌ FADH2 + Trans-Hex-2-enoyl-CoA in the cytoplasm. Rxn0384, encoded by SCLAV0917 or SCLAV1938.
- (S)-3-Hydroxyoctanoyl-CoA ⇌ H2O + Trans-Oct-2-enoyl-CoA in the cytoplasm. Rxn0510, encoded by SCLAV0164 or SCLAV1053 or SCLAV1217 or SCLAV3409 or SCLAV3450 or SCLAV3838 or SCLAV4002 or SCLAV4367 or SCLAV4816 or SCLAVp0935 or SCLAVp0937 or SCLAV5221 or SCLAV4844.
- FAD + Octanoyl-CoA (n-C8:0CoA) ⇌ FADH2 + Trans-Oct-2-enoyl-CoA in the cytoplasm. Rxn0385, encoded by SCLAV0917 or SCLAV1938.
- (S)-3-Hydroxydecanoyl-CoA ⇌ H2O + Trans-Dec-2-enoyl-CoA in the cytoplasm. Rxn0511, encoded by SCLAV0164 or SCLAV1053 or SCLAV1217 or SCLAV3409 or SCLAV3450 or SCLAV3838 or SCLAV4002 or SCLAV4367 or SCLAV4816 or SCLAVp0935 or SCLAVp0937 or SCLAV5221 or SCLAV4844.
- FAD + Decanoyl-CoA (n-C10:0CoA) ⇌ FADH2 + Trans-Dec-2-enoyl-CoA in the cytoplasm. Rxn0386, encoded by SCLAV0917 or SCLAV1938.
- (S)-3-Hydroxydodecanoyl-CoA ⇌ H2O + Trans-Dodec-2-enoyl-CoA in the cytoplasm. Rxn0512, encoded by SCLAV0164 or SCLAV1053 or SCLAV1217 or SCLAV3409 or SCLAV3450 or SCLAV3838 or SCLAV4002 or SCLAV4367 or SCLAV4816 or SCLAVp0935 or SCLAVp0937 or SCLAV5221 or SCLAV4844.
- FAD + Dodecanoyl-CoA (n-C12:0CoA) ⇌ FADH2 + Trans-Dodec-2-enoyl-CoA in the cytoplasm. Rxn0387, encoded by SCLAV0917 or SCLAV1938.
- (S)-3-Hydroxytetradecanoyl-CoA ⇌ H2O + Trans-Tetradec-2-enoyl-CoA in the cytoplasm. Rxn0513, encoded by SCLAV0164 or SCLAV1053 or SCLAV1217 or SCLAV3409 or SCLAV3450 or SCLAV3838 or SCLAV4002 or SCLAV4367 or SCLAV4816 or SCLAVp0935 or SCLAVp0937 or SCLAV5221 or SCLAV4844.
- FAD + Tetradecanoyl-CoA (n-C14:0CoA) ⇌ FADH2 + Trans-Tetradec-2-enoyl-CoA in the cytoplasm. Rxn0388, encoded by SCLAV0917 or SCLAV1938.
- (S)-3-Hydroxyhexadecanoyl-CoA ⇌ H2O + Trans-Hexadec-2-enoyl-CoA in the cytoplasm. Rxn0514, encoded by SCLAV0164 or SCLAV1053 or SCLAV1217 or SCLAV3409 or SCLAV3450 or SCLAV3838 or SCLAV4002 or SCLAV4367 or SCLAV4816 or SCLAVp0935 or SCLAVp0937 or SCLAV5221 or SCLAV4844.
- FAD + Palmitoyl-CoA (n-C16:0CoA) ⇌ FADH2 + Trans-Hexadec-2-enoyl-CoA in the cytoplasm. Rxn0389, encoded by SCLAV0917 or SCLAV1938.
- (S)-3-Hydroxyoctadecanoyl-CoA ⇌ H2O + Trans-Octadec-2-enoyl-CoA in the cytoplasm. Rxn0515, encoded by SCLAV0164 or SCLAV1053 or SCLAV1217 or SCLAV3409 or SCLAV3450 or SCLAV3838 or SCLAV4002 or SCLAV4367 or SCLAV4816 or SCLAVp0935 or SCLAVp0937 or SCLAV5221 or SCLAV4844.
- NAD+ + Hydroxymethylglutathione ⇌ H+ + NADH + S-Formylglutathione in the cytoplasm. Rxn0535, encoded by SCLAV4123 or SCLAVp0727 or SCLAV1891 or SCLAV3440 or SCLAV5092.
- NAD+ + Reduced glutathione + Formaldehyde ⇌ H+ + NADH + S-Formylglutathione in the cytoplasm. Rxn0818, encoded by SCLAV1539 or SCLAV1891 or SCLAV3440 or SCLAV5092.
- H2O + NADP+ + Gamma-glutamyl-gamma-butyraldehyde ⇌ 2 H+ + NADPH + Gamma-glutamyl-gamma aminobutyric acid in the cytoplasm. Rxn0550, encoded by SCLAV4212 or SCLAV5677 or SCLAV4588 or SCLAV1554 or SCLAV1555 or SCLAV3274 or SCLAV3483 or SCLAV3817 or SCLAV3818.
- D-Glucarate → H2O + 5-Dehydro-4-deoxy-D-glucarate in the cytoplasm. Rxn0556, encoded by SCLAVp1147.
- H2O + Sn-Glycero-3-phosphocholine → H+ + Glycerol 3-phosphate + Choline C5H14NO in the cytoplasm. Rxn0563, encoded by SCLAV0298 or SCLAV0656 or SCLAV0790 or SCLAV1169 or SCLAV2827 or SCLAV4572.
- H2O + Sn-Glycero-3-phosphoethanolamine → H+ + Glycerol 3-phosphate + Ethanolamine in the cytoplasm. Rxn0564, encoded by SCLAV0298 or SCLAV0656 or SCLAV0790 or SCLAV1169 or SCLAV2827 or SCLAV4572.
- H2O + Glycerophosphoserine → H+ + Glycerol 3-phosphate + L-Serine in the cytoplasm. Rxn0565, encoded by SCLAV0298 or SCLAV0656 or SCLAV0790 or SCLAV1169 or SCLAV2827 or SCLAV4572.
- H2O + Glycerophosphoglycerol → H+ + Glycerol 3-phosphate + Glycerol in the cytoplasm. Rxn0566, encoded by SCLAV0298 or SCLAV0656 or SCLAV0790 or SCLAV1169 or SCLAV2827 or SCLAV4572.
- H2O + Sn-Glycero-3-phospho-1-inositol → H+ + Glycerol 3-phosphate + Myo-Inositol in the cytoplasm. Rxn0567, encoded by SCLAV0298 or SCLAV0656 or SCLAV0790 or SCLAV1169 or SCLAV2827 or SCLAV4572.
- H2O + Guanosine 3'-diphosphate 5'-triphosphate → H+ + Phosphate + Guanosine 3',5'-bis(diphosphate) in the cytoplasm. Rxn0569, encoded by SCLAV2369.
- NAD+ + (S)-3-Hydroxyhexanoyl-CoA ⇌ H+ + NADH + 3-Oxohexanoyl-CoA in the cytoplasm. Rxn0571, encoded by SCLAV0164 or SCLAV1053 or SCLAV1217 or SCLAV3409 or SCLAV3450 or SCLAV3838 or SCLAV4002 or SCLAV4367 or SCLAV4816 or SCLAVp0935 or SCLAVp0937 or SCLAV5221 or SCLAV4844.
- CoA + 3-Oxohexanoyl-CoA → Acetyl-CoA + Butanoyl-CoA in the cytoplasm. Rxn0593, encoded by SCLAV1544 or SCLAV4845.
- NAD+ + (S)-3-Hydroxyoctanoyl-CoA ⇌ H+ + NADH + 3-Oxooctanoyl-CoA in the cytoplasm. Rxn0572, encoded by SCLAV0164 or SCLAV1053 or SCLAV1217 or SCLAV3409 or SCLAV3450 or SCLAV3838 or SCLAV4002 or SCLAV4367 or SCLAV4816 or SCLAVp0935 or SCLAVp0937 or SCLAV5221 or SCLAV4844.
- CoA + 3-Oxooctanoyl-CoA → Acetyl-CoA + Hexanoyl-CoA (n-C6:0CoA) in the cytoplasm. Rxn0594, encoded by SCLAV1544 or SCLAV4845.
- H2O + Hexanoyl-CoA (n-C6:0CoA) → H+ + CoA + Hexanoate (n-C6:0) in the cytoplasm. Rxn0525, encoded by SCLAV0496 or SCLAV1939.
- NAD+ + (S)-3-Hydroxydecanoyl-CoA ⇌ H+ + NADH + 3-Oxodecanoyl-CoA in the cytoplasm. Rxn0573, encoded by SCLAV0164 or SCLAV1053 or SCLAV1217 or SCLAV3409 or SCLAV3450 or SCLAV3838 or SCLAV4002 or SCLAV4367 or SCLAV4816 or SCLAVp0935 or SCLAVp0937 or SCLAV5221 or SCLAV4844.
- CoA + 3-Oxodecanoyl-CoA → Acetyl-CoA + Octanoyl-CoA (n-C8:0CoA) in the cytoplasm. Rxn0595, encoded by SCLAV1544 or SCLAV4845.
- H2O + Octanoyl-CoA (n-C8:0CoA) → H+ + CoA + Octanoate (n-C8:0) in the cytoplasm. Rxn0526, encoded by SCLAV0496 or SCLAV1939.
- NAD+ + (S)-3-Hydroxydodecanoyl-CoA ⇌ H+ + NADH + 3-Oxododecanoyl-CoA in the cytoplasm. Rxn0574, encoded by SCLAV0164 or SCLAV1053 or SCLAV1217 or SCLAV3409 or SCLAV3450 or SCLAV3838 or SCLAV4002 or SCLAV4367 or SCLAV4816 or SCLAVp0935 or SCLAVp0937 or SCLAV5221 or SCLAV4844.
- CoA + 3-Oxododecanoyl-CoA → Acetyl-CoA + Decanoyl-CoA (n-C10:0CoA) in the cytoplasm. Rxn0596, encoded by SCLAV1544 or SCLAV4845.
- H2O + Decanoyl-CoA (n-C10:0CoA) → H+ + CoA + Decanoate (n-C10:0) in the cytoplasm. Rxn0517, encoded by SCLAV0496 or SCLAV1939.
- O2 + Decanoyl-CoA (n-C10:0CoA) → Hydrogen peroxide + Trans-Dec-2-enoyl-CoA in the cytoplasm. Rxn0783, encoded by SCLAV1892.
- NAD+ + (S)-3-Hydroxytetradecanoyl-CoA ⇌ H+ + NADH + 3-Oxotetradecanoyl-CoA in the cytoplasm. Rxn0575, encoded by SCLAV0164 or SCLAV1053 or SCLAV1217 or SCLAV3409 or SCLAV3450 or SCLAV3838 or SCLAV4002 or SCLAV4367 or SCLAV4816 or SCLAVp0935 or SCLAVp0937 or SCLAV5221 or SCLAV4844.
- CoA + 3-Oxotetradecanoyl-CoA → Acetyl-CoA + Dodecanoyl-CoA (n-C12:0CoA) in the cytoplasm. Rxn0597, encoded by SCLAV1544 or SCLAV4845.
- H2O + Dodecanoyl-CoA (n-C12:0CoA) → H+ + CoA + Dodecanoate (n-C12:0) in the cytoplasm. Rxn0518, encoded by SCLAV0496 or SCLAV1939.
- ATP C10H12N5O13P3 + CoA + Dodecanoate (n-C12:0) ⇌ Diphosphate + AMP C10H12N5O7P + Dodecanoyl-CoA (n-C12:0CoA) in the cytoplasm. Rxn0775, encoded by SCLAV0168 or SCLAV1345 or SCLAV1733 or SCLAV0449 or SCLAV0482 or SCLAV1648 or SCLAV2281 or SCLAV2342 or SCLAV4749 or SCLAV4750 or SCLAV5114 or SCLAV5271 or SCLAV5462 or SCLAVp0295 or SCLAVp1183 or SCLAVp1274 or SCLAVp1303 or SCLAVp1327 or SCLAVp1335 or SCLAVp1340 or SCLAVp1341.
- O2 + Dodecanoyl-CoA (n-C12:0CoA) → Hydrogen peroxide + Trans-Dodec-2-enoyl-CoA in the cytoplasm. Rxn0782, encoded by SCLAV1892.
- NAD+ + (S)-3-Hydroxyhexadecanoyl-CoA ⇌ H+ + NADH + 3-Oxohexadecanoyl-CoA in the cytoplasm. Rxn0576, encoded by SCLAV0164 or SCLAV1053 or SCLAV1217 or SCLAV3409 or SCLAV3450 or SCLAV3838 or SCLAV4002 or SCLAV4367 or SCLAV4816 or SCLAVp0935 or SCLAVp0937 or SCLAV5221 or SCLAV4844.
- CoA + 3-Oxohexadecanoyl-CoA → Acetyl-CoA + Tetradecanoyl-CoA (n-C14:0CoA) in the cytoplasm. Rxn0598, encoded by SCLAV1544 or SCLAV4845.